Curated chemical-gene interactions, Comparative Toxicogenomics Database
Organism: Cavia porcellus

Effects on cell and tissue processes:
- the compound results in increased lipid catabolic process, in Adipocytes, White (PMID 10344530)

Compound: Norepinephrine (MeSH D009638)
